Enzyme: glucose-1,6-bisphosphate synthase
EC 2.7.1.106
Class: Transferases > Transferring phosphorus-containing groups > Phosphotransferases with an alcohol group as acceptor
Systematic name: 3-phospho-D-glyceroyl-phosphate:alpha-D-glucose-1-phosphate 6-phosphotransferase
Also called: glucose 1,6-diphosphate synthase; glucose-1,6-bisphosphate synthetase; 3-phospho-D-glyceroyl-phosphate:D-glucose-1-phosphate 6-phosphotransferase

## Reaction
* 3-phospho-D-glyceroyl phosphate + alpha-D-glucose 1-phosphate = 3-phospho-D-glycerate + alpha-D-glucose 1,6-bisphosphate

## Reactions in KEGG
* 3-Phospho-D-glyceroyl phosphate + D-Glucose 1-phosphate <=> 3-Phospho-D-glycerate + alpha-D-Glucose 1,6-bisphosphate (R01660)

## Substrates
* 3-phospho-D-glyceroyl phosphate; alpha-D-glucose 1-phosphate

## Products
* 3-phospho-D-glycerate; alpha-D-glucose 1,6-bisphosphate

## Pathways
* Starch and sucrose metabolism (map00500)
* Metabolic pathways (map01100)

## Comment
* D-Glucose 6-phosphate can act as acceptor, forming alpha-D-glucose 1,6-bisphosphate.

## Orthologs
* glucose-1,6-bisphosphate synthase (PGM2L1, K11809): human PGM2L1

## History
* EC 2.7.1.106 created 1984

## References
* Rose IA et al. A specific enzyme for glucose 1,6-bisphosphate synthesis. J Biol Chem 250:3466-70 (1975) PMID:235548
